# Transferred to 1.14.13.162
EC 1.14.15.2
Class: Oxidoreductases > Acting on paired donors, with incorporation or reduction of molecular oxygen > With reduced iron-sulfur protein as one donor, and incorporation of one atom of oxygen into the other donor

Comment
* Transferred entry: camphor 1,2-monooxygenase. Now EC 1.14.13.162, 2,5-diketocamphane 1,2-monooxygenase.

History
* EC 1.14.15.2 created 1972, deleted 2012
